One subsystem of OptFlux repository model iJK849, a genome-scale metabolic model of an organism that the file does not name: 1 reaction.

1. pyruvate dehydrogenase
   pyr + lipoE → aclipoE + CO2 + H+  (mitochondrion)

Subsystem: glycolysis, TCA, AA, pyruvate metab.